17alpha-Hydroxyprogesterone + NADPH + H+ + Oxygen <=> Androstenedione + Acetate + NADP+ + H2O
KEGG reaction R08206

Equation
17alpha-Hydroxyprogesterone + NADPH + H+ + Oxygen <=> Androstenedione + Acetate + NADP+ + H2O

Compounds
* H2O (C00001, H2O)
* NADPH (C00005, C21H30N7O17P3)
* NADP+ (C00006, C21H29N7O17P3)
* Oxygen (C00007, O2)
* Acetate (C00033, C2H4O2)
* H+ (C00080, H)
* Androstenedione (C00280, C19H26O2)
* 17alpha-Hydroxyprogesterone (C01176, C21H30O3)

Substrate-product pairs
* NADPH / NADP+ (RC00001)
* Androstenedione / 17alpha-Hydroxyprogesterone (RC00607)
* Acetate / 17alpha-Hydroxyprogesterone (RC00923)

Enzymes
* ketosteroid monooxygenase (EC 1.14.13.54)

Cross-references
* RHEA: 21631
